Class: enzyme

Ligands:
- 2(S)-amino-6-boronohexanoic acid (inhibitor, inhibition; pKi 8.1; human; PMID 11478904)
- compound 9 [PMID: 23472952] (inhibitor, inhibition; pIC50 6.3; human; PMID 23472952)

Target: Arginase II
Family: Arginase
Genes: human ARG2; mouse Arg2; rat Arg2